GAB1: pathway-derived functional interactions
Reactome functional interaction network. Organism: Homo sapiens.

- GAB1 acts on [activation, catalysis] AKT1.
- GAB1 acts on [activation, same complex, shared input] CRKL, HGF, MET, PLCG1, RAPGEF1.
- GAB1 acts on [activation] ACTR2, ACTR3, ARPC1B, ARPC2, ARPC3, ARPC4, ARPC5, HRAS, KRAS, MAP2K1, MAPK8, NRAS.
- GAB1 acts on [catalysis] AKT2, AKT3, CSK, PAG1, PRKCE, PRKCG, PRKCI, PRKCQ, PRKD1, PRKD2, PRKD3, PXN, RAP1A, RAP1B.
- GAB1 acts on and is acted on by [activation, catalysis] RAC1.
- GAB1 acts on and is acted on by [activation, same complex, same reaction, shared input] PTPN11.
- GAB1 acts on and is acted on by [activation] MAPK1, MAPK3.
- GAB1 inhibits (-) and is acted on by [activation, inhibition] FOXO1, PIK3C2B, STAT3.
- GAB1 is acted on by [activation, catalysis, inhibition] SRC.
- GAB1 is acted on by [activation, inhibition, same complex, shared input] PIK3CA, PIK3R1.
- GAB1 is acted on by [activation, same complex, shared input] EPO, EPOR, JAK2.
- GAB1 is acted on by [activation] HCK, IL1RAP, IL1RL1, IL33, IL6, IL6R, IL6ST, IRAK1, IRAK4, JAK1, KDR, KIT, KITLG, LMO4, LPAR1, LPAR2, LPAR3, MYD88, PTPN2, RAB4A, TRAF6, VEGFA.
- GAB1 is functionally linked, without direction, to [same complex, same reaction, shared input] EGF, EGFR, GRB2, IRS2, SHC1, SOS1.
- GAB1 is functionally linked, without direction, to [same complex, shared input] AREG, ARF6, ARTN, BDNF, BTC, CDC37, CRK, ELE1-RET, EPGN, ERBB2, ERBB4, EREG, ERLIN2, FGF1, FGF10, FGF16, FGF17, FGF18, FGF19, FGF2, FGF20, FGF22, FGF23, FGF3, FGF4, FGF5, FGF6, FGF7, FGF8, FGF9, FGFR1, FGFR2, FGFR3, FGFR4, FRS2, GDNF, GFRA1, GFRA2, GFRA3, GFRA4, GGA3, GNAI1, GNAI3, HBEGF, HSP90AA1, INPP5D, KL, KLB, LYN, NCK1, NCK2, NOS3, NRTN, NTF4, NTRK2, PAK4, PDGFB, PDGFRB, PIK3CB, PIK3CD, PIK3CG, PIK3R5, PRKACA, PSPN, RASA1, RASAL2, RET, SDC2, SHC3, SOS2, STAT1, STAT4, STAT5A, STAT5B, STAT6, TGFA.
- GAB1 is functionally linked, without direction, to [same complex] PIK3R2, WASL.
- GAB1 is functionally linked, without direction, to [same reaction] KPNB1, PTEN.